Homogentisate pathway of aromatic compound degradation

Functional roles, each with the reactions it catalyses.

Aromatic-amino-acid aminotransferase (EC 2.6.1.57)
  2-Oxoglutarate + L-Phenylalanine <=> L-Glutamate + Phenylpyruvate (rxn00493)
Histidinol-phosphate aminotransferase (EC 2.6.1.9)
  2-Oxoglutarate + L-Phenylalanine <=> L-Glutamate + Phenylpyruvate (rxn00493)
  2-Oxoglutarate + L-Tyrosine <=> L-Glutamate + p-hydroxyphenylpyruvate (rxn00527)
  2-Oxoglutarate + L-histidinol-phosphate <=> L-Glutamate + imidazole acetol-phosphate (rxn02320)
4-hydroxyphenylpyruvate dioxygenase (EC 1.13.11.27)
  O2 + Phenylpyruvate => CO2 + 2-Hydroxyphenylacetate (rxn00999)
  O2 + p-hydroxyphenylpyruvate => CO2 + Homogentisate (rxn01827)
Aconitate hydratase (EC 4.2.1.3)
  Citrate <=> Isocitrate (rxn00973)
  Citrate <=> H2O + cis-Aconitate (rxn00974)
  Isocitrate <=> H2O + cis-Aconitate (rxn01388)

Class: Metabolism of Aromatic Compounds > Metabolism of central aromatic intermediates